WB:WBGene00003480
GO-CAM causal activity model. Organism: Caenorhabditis elegans.
Gene products: klf-3

Activities:
1. activity of klf-3 [mutant phenotype: PMID 21704635]
   is causally upstream of fatty acid homeostasis [mutant phenotype: PMID 21704635]